Organism: Homo sapiens
Source: UbiBrowser, known E3 ligase substrates

Substrates (1):
- MUSK (muscle associated receptor tyrosine kinase)

E3 family: RING
E3 ubiquitin ligase: PDZRN3 (PDZ domain containing ring finger 3)
